Compound: (+)-Sativene
KEGG compound C20275

## Properties
  Formula: C15H24
  Exact mass: 204.1878
  Mol weight: 204.35

## Reactions
  trans,trans-Farnesyl diphosphate <=> (+)-Sativene + Diphosphate (R10008, EC 4.2.3.129)

## Cross-references
  PubChem: 163312015
  ChEBI: 231783
